nucleoside and nucleotide degradation (halobacteria)

Organisms with evidence: Thermococcus kodakarensis, Escherichia coli str. K-12 substr. MG1655, Homo sapiens, Saccharomyces cerevisiae S288C
Source: MetaCyc
The source copy stores no step order; order and directions below are inferred from shared metabolites.

Reaction steps:
1. guanosine + phosphate <=> guanine + α-D-ribose-1-phosphate (EC 2.4.2.15, 2.4.2.1; RXN0-5199)
   enzyme: guanosine phosphorylase [Thermococcus kodakarensis], encoded by TK1482
   enzyme: guanosine phosphorylase [Escherichia coli], encoded by ppnP (b0391), xapA (b2407), deoD (b4384); located in cytosol
   enzyme: guanosine phosphorylase [Homo sapiens], encoded by PNP (P00491)
2. ATP + α-D-ribose-1-phosphate <=> ADP + α-D-ribose 1,5-bisphosphate + H+ (RXN0-1402)
   enzyme: alpha-D-ribose-1-phosphate 5-kinase (ATP), gene not recorded
3. α-D-ribose 1,5-bisphosphate => D-ribulose-1,5-bisphosphate (EC 5.3.1.29; RXN-8801)
   enzyme: ribulose 1,5-bisphosphate isomerase, gene not recorded; activated by AMP
   enzyme: ribulose 1,5-bisphosphate isomerase [Thermococcus kodakarensis], encoded by E2b2
4. D-ribulose 1-phosphate => glycolaldehyde + glycerone phosphate (EC 4.1.2.17; DARABALDOL-RXN)
   enzyme: D-ribulose-phosphate aldolase [Escherichia coli], encoded by fucA (b2800); cofactors: Zn2+; inhibited by phosphoglycolohydroxamate; located in cytosol
5. glycolaldehyde + NADH + H+ <=> ethylene glycol + NAD+ (EC 1.1.1.77; GLYCOLALDREDUCT-RXN)
   enzyme: glycolaldehyde reductase [Saccharomyces cerevisiae], encoded by YLL056C; inhibited by Mn2+, Zn2+, Ni2+, Cu2+, Ca2+
   enzyme: glycolaldehyde reductase [Escherichia coli], encoded by fucO (b2799); cofactors: Fe2+; inhibited by Zn2+; located in cytosol
6. reaction without a stored equation (RXN-23776)

Genes (9): TK1482, ppnP, xapA, PNP, deoD, E2b2, fucA, YLL056C, fucO

Identifier: PWY-8440
Synonyms: non-carboxylating pentose bisphosphate pathway
Pathway class: Nucleoside and Nucleotide Degradation
Expected taxonomic range: Halobacteria
